Pathway figure: HCV NS3/4A blocks two important adapter proteins, TRIF and MAVS (Cardif) of the TLR3 signaling pathway
Paper: Interaction of Hepatitis C virus proteins with pattern recognition receptors. Muhammad Imran, et al. Virol J. 2012;9:126-126. PMC3538621, F2
